2,5,7,8-tetramethyl-2R-(4R,8R,12-trimethyltridecyl)chroman-6-yloxy acetic acid
Homo sapiens, Comparative Toxicogenomics Database, MeSH C488288

2,5,7,8-tetramethyl-2R-(4R,8R,12-trimethyltridecyl)chroman-6-yloxy acetic acid results in increased cleavage of protein:
- CASP8, CASP9, PARP1 (PMID 18444175)

2,5,7,8-tetramethyl-2R-(4R,8R,12-trimethyltridecyl)chroman-6-yloxy acetic acid results in decreased expression of protein:
- BIRC5 (PMID 18444175)

Interactions in context:
- [Cisplatin co-treated with 2,5,7,8-tetramethyl-2R-(4R,8R,12-trimethyltridecyl)chroman-6-yloxy acetic acid] results in increased phosphorylation of ABL1 protein (PMID 21214929)
- [[Cisplatin co-treated with 2,5,7,8-tetramethyl-2R-(4R,8R,12-trimethyltridecyl)chroman-6-yloxy acetic acid] results in increased phosphorylation of ABL1 protein] which results in increased expression of TP73 protein (PMID 21214929)
- [[[Cisplatin co-treated with 2,5,7,8-tetramethyl-2R-(4R,8R,12-trimethyltridecyl)chroman-6-yloxy acetic acid] results in increased phosphorylation of ABL1 protein] which results in increased expression of TP73 protein] which results in decreased expression of BCL2 protein (PMID 21214929)
- [[[Cisplatin co-treated with 2,5,7,8-tetramethyl-2R-(4R,8R,12-trimethyltridecyl)chroman-6-yloxy acetic acid] results in increased phosphorylation of ABL1 protein] which results in increased expression of TP73 protein] which results in increased expression of BAX protein (PMID 21214929)
- [[[Cisplatin co-treated with 2,5,7,8-tetramethyl-2R-(4R,8R,12-trimethyltridecyl)chroman-6-yloxy acetic acid] results in increased phosphorylation of ABL1 protein] which results in increased expression of TP73 protein] which results in increased expression of FAS protein (PMID 21214929)
- [[[Cisplatin co-treated with 2,5,7,8-tetramethyl-2R-(4R,8R,12-trimethyltridecyl)chroman-6-yloxy acetic acid] results in increased phosphorylation of ABL1 protein] which results in increased expression of TP73 protein] which results in increased expression of PMAIP1 protein (PMID 21214929)
- [[[Cisplatin co-treated with 2,5,7,8-tetramethyl-2R-(4R,8R,12-trimethyltridecyl)chroman-6-yloxy acetic acid] results in increased phosphorylation of ABL1 protein] which results in increased expression of TP73 protein] which results in increased expression of TNFRSF10B protein (PMID 21214929)
- [Doxorubicin co-treated with 2,5,7,8-tetramethyl-2R-(4R,8R,12-trimethyltridecyl)chroman-6-yloxy acetic acid] results in increased phosphorylation of ABL1 protein (PMID 21214929)
- [[Doxorubicin co-treated with 2,5,7,8-tetramethyl-2R-(4R,8R,12-trimethyltridecyl)chroman-6-yloxy acetic acid] results in increased phosphorylation of ABL1 protein] which results in increased expression of TP73 protein (PMID 21214929)
- [[[Doxorubicin co-treated with 2,5,7,8-tetramethyl-2R-(4R,8R,12-trimethyltridecyl)chroman-6-yloxy acetic acid] results in increased phosphorylation of ABL1 protein] which results in increased expression of TP73 protein] which results in decreased expression of BCL2 protein (PMID 21214929)
- [[[Doxorubicin co-treated with 2,5,7,8-tetramethyl-2R-(4R,8R,12-trimethyltridecyl)chroman-6-yloxy acetic acid] results in increased phosphorylation of ABL1 protein] which results in increased expression of TP73 protein] which results in increased expression of BAX protein (PMID 21214929)
- [[[Doxorubicin co-treated with 2,5,7,8-tetramethyl-2R-(4R,8R,12-trimethyltridecyl)chroman-6-yloxy acetic acid] results in increased phosphorylation of ABL1 protein] which results in increased expression of TP73 protein] which results in increased expression of FAS protein (PMID 21214929)
- [[[Doxorubicin co-treated with 2,5,7,8-tetramethyl-2R-(4R,8R,12-trimethyltridecyl)chroman-6-yloxy acetic acid] results in increased phosphorylation of ABL1 protein] which results in increased expression of TP73 protein] which results in increased expression of PMAIP1 protein (PMID 21214929)
- [[[Doxorubicin co-treated with 2,5,7,8-tetramethyl-2R-(4R,8R,12-trimethyltridecyl)chroman-6-yloxy acetic acid] results in increased phosphorylation of ABL1 protein] which results in increased expression of TP73 protein] which results in increased expression of TNFRSF10B protein (PMID 21214929)
- [[Cisplatin co-treated with 2,5,7,8-tetramethyl-2R-(4R,8R,12-trimethyltridecyl)chroman-6-yloxy acetic acid] results in increased expression of TP73 protein] which results in increased expression of BAX mRNA (PMID 21214929)
- [[Cisplatin co-treated with 2,5,7,8-tetramethyl-2R-(4R,8R,12-trimethyltridecyl)chroman-6-yloxy acetic acid] results in increased expression of TP73 protein] which results in increased expression of BAX protein (PMID 21214929)
- [[Doxorubicin co-treated with 2,5,7,8-tetramethyl-2R-(4R,8R,12-trimethyltridecyl)chroman-6-yloxy acetic acid] results in increased expression of TP73 protein] which results in increased expression of BAX mRNA (PMID 21214929)
- [[Doxorubicin co-treated with 2,5,7,8-tetramethyl-2R-(4R,8R,12-trimethyltridecyl)chroman-6-yloxy acetic acid] results in increased expression of TP73 protein] which results in increased expression of BAX protein (PMID 21214929)
- [YAP1 protein promotes the reaction [[Cisplatin co-treated with 2,5,7,8-tetramethyl-2R-(4R,8R,12-trimethyltridecyl)chroman-6-yloxy acetic acid] results in increased expression of TP73 protein]] which results in increased expression of BAX protein (PMID 21214929)
- [YAP1 protein promotes the reaction [[Doxorubicin co-treated with 2,5,7,8-tetramethyl-2R-(4R,8R,12-trimethyltridecyl)chroman-6-yloxy acetic acid] results in increased expression of TP73 protein]] which results in increased expression of BAX protein (PMID 21214929)
- [[Cisplatin co-treated with 2,5,7,8-tetramethyl-2R-(4R,8R,12-trimethyltridecyl)chroman-6-yloxy acetic acid] results in increased expression of TP73 protein] which results in decreased expression of BCL2 mRNA (PMID 21214929)
- [[Cisplatin co-treated with 2,5,7,8-tetramethyl-2R-(4R,8R,12-trimethyltridecyl)chroman-6-yloxy acetic acid] results in increased expression of TP73 protein] which results in decreased expression of BCL2 protein (PMID 21214929)
- [[Doxorubicin co-treated with 2,5,7,8-tetramethyl-2R-(4R,8R,12-trimethyltridecyl)chroman-6-yloxy acetic acid] results in increased expression of TP73 protein] which results in decreased expression of BCL2 mRNA (PMID 21214929)
- [[Doxorubicin co-treated with 2,5,7,8-tetramethyl-2R-(4R,8R,12-trimethyltridecyl)chroman-6-yloxy acetic acid] results in increased expression of TP73 protein] which results in decreased expression of BCL2 protein (PMID 21214929)
- [YAP1 protein promotes the reaction [[Cisplatin co-treated with 2,5,7,8-tetramethyl-2R-(4R,8R,12-trimethyltridecyl)chroman-6-yloxy acetic acid] results in increased expression of TP73 protein]] which results in decreased expression of BCL2 protein (PMID 21214929)
- [YAP1 protein promotes the reaction [[Doxorubicin co-treated with 2,5,7,8-tetramethyl-2R-(4R,8R,12-trimethyltridecyl)chroman-6-yloxy acetic acid] results in increased expression of TP73 protein]] which results in decreased expression of BCL2 protein (PMID 21214929)
- [2,5,7,8-tetramethyl-2R-(4R,8R,12-trimethyltridecyl)chroman-6-yloxy acetic acid co-treated with methylselenic acid co-treated with Resveratrol] results in decreased expression of BIRC5 protein (PMID 18444175)
- [2,5,7,8-tetramethyl-2R-(4R,8R,12-trimethyltridecyl)chroman-6-yloxy acetic acid co-treated with methylselenic acid co-treated with Resveratrol] results in increased cleavage of CASP8 protein (PMID 18444175)
- [Cisplatin co-treated with 2,5,7,8-tetramethyl-2R-(4R,8R,12-trimethyltridecyl)chroman-6-yloxy acetic acid] results in increased cleavage of CASP8 protein (PMID 21214929)
- [Doxorubicin co-treated with 2,5,7,8-tetramethyl-2R-(4R,8R,12-trimethyltridecyl)chroman-6-yloxy acetic acid] results in increased cleavage of CASP8 protein (PMID 21214929)
- [2,5,7,8-tetramethyl-2R-(4R,8R,12-trimethyltridecyl)chroman-6-yloxy acetic acid co-treated with methylselenic acid co-treated with Resveratrol] results in increased cleavage of CASP9 protein (PMID 18444175)
- [Cisplatin co-treated with 2,5,7,8-tetramethyl-2R-(4R,8R,12-trimethyltridecyl)chroman-6-yloxy acetic acid] results in increased cleavage of CASP9 protein (PMID 21214929)
- [Doxorubicin co-treated with 2,5,7,8-tetramethyl-2R-(4R,8R,12-trimethyltridecyl)chroman-6-yloxy acetic acid] results in increased cleavage of CASP9 protein (PMID 21214929)
- [2,5,7,8-tetramethyl-2R-(4R,8R,12-trimethyltridecyl)chroman-6-yloxy acetic acid co-treated with methylselenic acid co-treated with Resveratrol] results in decreased expression of CCND1 protein (PMID 18444175)
- [2,5,7,8-tetramethyl-2R-(4R,8R,12-trimethyltridecyl)chroman-6-yloxy acetic acid co-treated with methylselenic acid co-treated with Resveratrol] results in decreased expression of CFLAR protein (PMID 18444175)
- [[Cisplatin co-treated with 2,5,7,8-tetramethyl-2R-(4R,8R,12-trimethyltridecyl)chroman-6-yloxy acetic acid] results in increased expression of TP73 protein] which results in increased expression of FAS mRNA (PMID 21214929)
- [[Cisplatin co-treated with 2,5,7,8-tetramethyl-2R-(4R,8R,12-trimethyltridecyl)chroman-6-yloxy acetic acid] results in increased expression of TP73 protein] which results in increased expression of FAS protein (PMID 21214929)
- [[Doxorubicin co-treated with 2,5,7,8-tetramethyl-2R-(4R,8R,12-trimethyltridecyl)chroman-6-yloxy acetic acid] results in increased expression of TP73 protein] which results in increased expression of FAS mRNA (PMID 21214929)
- [[Doxorubicin co-treated with 2,5,7,8-tetramethyl-2R-(4R,8R,12-trimethyltridecyl)chroman-6-yloxy acetic acid] results in increased expression of TP73 protein] which results in increased expression of FAS protein (PMID 21214929)
- [YAP1 protein promotes the reaction [[Cisplatin co-treated with 2,5,7,8-tetramethyl-2R-(4R,8R,12-trimethyltridecyl)chroman-6-yloxy acetic acid] results in increased expression of TP73 protein]] which results in increased expression of FAS protein (PMID 21214929)
- [YAP1 protein promotes the reaction [[Doxorubicin co-treated with 2,5,7,8-tetramethyl-2R-(4R,8R,12-trimethyltridecyl)chroman-6-yloxy acetic acid] results in increased expression of TP73 protein]] which results in increased expression of FAS protein (PMID 21214929)
- 2,5,7,8-tetramethyl-2R-(4R,8R,12-trimethyltridecyl)chroman-6-yloxy acetic acid inhibits the reaction [VEGFA protein results in increased expression of KDR protein] (PMID 25447407)
- [Cisplatin co-treated with 2,5,7,8-tetramethyl-2R-(4R,8R,12-trimethyltridecyl)chroman-6-yloxy acetic acid] results in increased phosphorylation of MAPK8 protein (PMID 21214929)
- [Doxorubicin co-treated with 2,5,7,8-tetramethyl-2R-(4R,8R,12-trimethyltridecyl)chroman-6-yloxy acetic acid] results in increased phosphorylation of MAPK8 protein (PMID 21214929)
- [Cisplatin co-treated with 2,5,7,8-tetramethyl-2R-(4R,8R,12-trimethyltridecyl)chroman-6-yloxy acetic acid] results in increased phosphorylation of MAPK9 protein (PMID 21214929)
- [Doxorubicin co-treated with 2,5,7,8-tetramethyl-2R-(4R,8R,12-trimethyltridecyl)chroman-6-yloxy acetic acid] results in increased phosphorylation of MAPK9 protein (PMID 21214929)
- 2,5,7,8-tetramethyl-2R-(4R,8R,12-trimethyltridecyl)chroman-6-yloxy acetic acid inhibits the reaction [VEGFA protein results in increased expression of and results in increased activity of MMP2 protein] (PMID 25447407)
- 2,5,7,8-tetramethyl-2R-(4R,8R,12-trimethyltridecyl)chroman-6-yloxy acetic acid inhibits the reaction [VEGFA protein results in decreased expression of NME1 protein] (PMID 25447407)
- [2,5,7,8-tetramethyl-2R-(4R,8R,12-trimethyltridecyl)chroman-6-yloxy acetic acid co-treated with methylselenic acid co-treated with Resveratrol] results in increased cleavage of PARP1 protein (PMID 18444175)
- [[Cisplatin co-treated with 2,5,7,8-tetramethyl-2R-(4R,8R,12-trimethyltridecyl)chroman-6-yloxy acetic acid] results in increased expression of TP73 protein] which results in increased expression of PMAIP1 mRNA (PMID 21214929)
- [[Cisplatin co-treated with 2,5,7,8-tetramethyl-2R-(4R,8R,12-trimethyltridecyl)chroman-6-yloxy acetic acid] results in increased expression of TP73 protein] which results in increased expression of PMAIP1 protein (PMID 21214929)
- [[Doxorubicin co-treated with 2,5,7,8-tetramethyl-2R-(4R,8R,12-trimethyltridecyl)chroman-6-yloxy acetic acid] results in increased expression of TP73 protein] which results in increased expression of PMAIP1 mRNA (PMID 21214929)
- [[Doxorubicin co-treated with 2,5,7,8-tetramethyl-2R-(4R,8R,12-trimethyltridecyl)chroman-6-yloxy acetic acid] results in increased expression of TP73 protein] which results in increased expression of PMAIP1 protein (PMID 21214929)
- [YAP1 protein promotes the reaction [[Cisplatin co-treated with 2,5,7,8-tetramethyl-2R-(4R,8R,12-trimethyltridecyl)chroman-6-yloxy acetic acid] results in increased expression of TP73 protein]] which results in increased expression of PMAIP1 protein (PMID 21214929)
- [YAP1 protein promotes the reaction [[Doxorubicin co-treated with 2,5,7,8-tetramethyl-2R-(4R,8R,12-trimethyltridecyl)chroman-6-yloxy acetic acid] results in increased expression of TP73 protein]] which results in increased expression of PMAIP1 protein (PMID 21214929)
- 2,5,7,8-tetramethyl-2R-(4R,8R,12-trimethyltridecyl)chroman-6-yloxy acetic acid inhibits the reaction [VEGFA protein results in increased expression of PTK2 protein] (PMID 25447407)
- [2,5,7,8-tetramethyl-2R-(4R,8R,12-trimethyltridecyl)chroman-6-yloxy acetic acid co-treated with VEGFA protein] results in increased expression of TIMP2 protein (PMID 25447407)
- [[Cisplatin co-treated with 2,5,7,8-tetramethyl-2R-(4R,8R,12-trimethyltridecyl)chroman-6-yloxy acetic acid] results in increased expression of TP73 protein] which results in increased expression of TNFRSF10B mRNA (PMID 21214929)
- [[Cisplatin co-treated with 2,5,7,8-tetramethyl-2R-(4R,8R,12-trimethyltridecyl)chroman-6-yloxy acetic acid] results in increased expression of TP73 protein] which results in increased expression of TNFRSF10B protein (PMID 21214929)
- [[Doxorubicin co-treated with 2,5,7,8-tetramethyl-2R-(4R,8R,12-trimethyltridecyl)chroman-6-yloxy acetic acid] results in increased expression of TP73 protein] which results in increased expression of TNFRSF10B mRNA (PMID 21214929)
- [[Doxorubicin co-treated with 2,5,7,8-tetramethyl-2R-(4R,8R,12-trimethyltridecyl)chroman-6-yloxy acetic acid] results in increased expression of TP73 protein] which results in increased expression of TNFRSF10B protein (PMID 21214929)
- [YAP1 protein promotes the reaction [[Cisplatin co-treated with 2,5,7,8-tetramethyl-2R-(4R,8R,12-trimethyltridecyl)chroman-6-yloxy acetic acid] results in increased expression of TP73 protein]] which results in increased expression of TNFRSF10B protein (PMID 21214929)
- [YAP1 protein promotes the reaction [[Doxorubicin co-treated with 2,5,7,8-tetramethyl-2R-(4R,8R,12-trimethyltridecyl)chroman-6-yloxy acetic acid] results in increased expression of TP73 protein]] which results in increased expression of TNFRSF10B protein (PMID 21214929)
- [Cisplatin co-treated with 2,5,7,8-tetramethyl-2R-(4R,8R,12-trimethyltridecyl)chroman-6-yloxy acetic acid] results in increased expression of TP73 protein (PMID 21214929)
- [Doxorubicin co-treated with 2,5,7,8-tetramethyl-2R-(4R,8R,12-trimethyltridecyl)chroman-6-yloxy acetic acid] results in increased expression of TP73 protein (PMID 21214929)
- YAP1 protein promotes the reaction [[Cisplatin co-treated with 2,5,7,8-tetramethyl-2R-(4R,8R,12-trimethyltridecyl)chroman-6-yloxy acetic acid] results in increased expression of TP73 protein] (PMID 21214929)
- YAP1 protein promotes the reaction [[Doxorubicin co-treated with 2,5,7,8-tetramethyl-2R-(4R,8R,12-trimethyltridecyl)chroman-6-yloxy acetic acid] results in increased expression of TP73 protein] (PMID 21214929)
- [Cisplatin co-treated with 2,5,7,8-tetramethyl-2R-(4R,8R,12-trimethyltridecyl)chroman-6-yloxy acetic acid] results in decreased phosphorylation of and affects the localization of YAP1 protein (PMID 21214929)
- [Doxorubicin co-treated with 2,5,7,8-tetramethyl-2R-(4R,8R,12-trimethyltridecyl)chroman-6-yloxy acetic acid] results in decreased phosphorylation of and affects the localization of YAP1 protein (PMID 21214929)

Effects on cell and tissue processes:
- 2,5,7,8-tetramethyl-2R-(4R,8R,12-trimethyltridecyl)chroman-6-yloxy acetic acid inhibits the reaction [VEGFA protein results in increased angiogenesis], in Human Umbilical Vein Endothelial Cells (PMID 25447407)
- 2,5,7,8-tetramethyl-2R-(4R,8R,12-trimethyltridecyl)chroman-6-yloxy acetic acid inhibits the reaction [VEGFA protein results in increased cell migration], in Human Umbilical Vein Endothelial Cells (PMID 25447407)
- [2,5,7,8-tetramethyl-2R-(4R,8R,12-trimethyltridecyl)chroman-6-yloxy acetic acid co-treated with methylselenic acid co-treated with Resveratrol] results in decreased DNA biosynthetic process, in Mammary Glands, Human, Cell Line, Tumor (PMID 18444175)
- [2,5,7,8-tetramethyl-2R-(4R,8R,12-trimethyltridecyl)chroman-6-yloxy acetic acid co-treated with methylselenic acid co-treated with Resveratrol] results in increased positive regulation of apoptotic process, in Mammary Glands, Human, Cell Line, Tumor (PMID 18444175)
- [2,5,7,8-tetramethyl-2R-(4R,8R,12-trimethyltridecyl)chroman-6-yloxy acetic acid co-treated with methylselenic acid co-treated with Resveratrol] results in increased positive regulation of apoptotic process, in Prostate, Cell Line, Tumor (PMID 18444175)
- [2,5,7,8-tetramethyl-2R-(4R,8R,12-trimethyltridecyl)chroman-6-yloxy acetic acid co-treated with methylselenic acid co-treated with Resveratrol] results in increased positive regulation of apoptotic process, in Mammary Glands, Human, Epithelial Cells, Cell Line, Transformed (PMID 18444175)
- 2,5,7,8-tetramethyl-2R-(4R,8R,12-trimethyltridecyl)chroman-6-yloxy acetic acid results in increased positive regulation of apoptotic process, in Mammary Glands, Human, Cell Line, Tumor (PMID 18444175)
- 2,5,7,8-tetramethyl-2R-(4R,8R,12-trimethyltridecyl)chroman-6-yloxy acetic acid results in increased positive regulation of apoptotic process, in Prostate, Cell Line, Tumor (PMID 18444175)
- 2,5,7,8-tetramethyl-2R-(4R,8R,12-trimethyltridecyl)chroman-6-yloxy acetic acid results in increased positive regulation of apoptotic process, in Mammary Glands, Human, Epithelial Cells, Cell Line, Transformed (PMID 18444175)
- [2,5,7,8-tetramethyl-2R-(4R,8R,12-trimethyltridecyl)chroman-6-yloxy acetic acid co-treated with methylselenic acid co-treated with Resveratrol] results in increased positive regulation of cell differentiation, in Mammary Glands, Human, Cell Line, Tumor (PMID 18444175)
- 2,5,7,8-tetramethyl-2R-(4R,8R,12-trimethyltridecyl)chroman-6-yloxy acetic acid results in increased positive regulation of cell differentiation, in Mammary Glands, Human, Cell Line, Tumor (PMID 18444175)
- [2,5,7,8-tetramethyl-2R-(4R,8R,12-trimethyltridecyl)chroman-6-yloxy acetic acid co-treated with methylselenic acid co-treated with Resveratrol] results in decreased positive regulation of cell population proliferation, in Mammary Glands, Human, Cell Line, Tumor (PMID 18444175)
- 2,5,7,8-tetramethyl-2R-(4R,8R,12-trimethyltridecyl)chroman-6-yloxy acetic acid results in decreased positive regulation of cell population proliferation, in Mammary Glands, Human, Cell Line, Tumor (PMID 18444175)
